Category: Mitochondrial complex V: ATP synthase subunits
Organism: Homo sapiens
Source: HGNC, mainclass

Members (20):
- ATP5F1A, ATP5F1B, ATP5F1C, ATP5F1D, ATP5F1E, ATP5IF1, ATP5MC1, ATP5MC2, ATP5MC3, ATP5ME, ATP5MF, ATP5MG, ATP5MJ, ATP5MK, ATP5PB, ATP5PD, ATP5PF, ATP5PO, MT-ATP6, MT-ATP8